MNXR193358: fatty-acyl-CoA synthase system

Reaction: a stearoyl-[acp domain within a fatty acid synthase] + malonyl-CoA + H(+) = a 3-oxoicosanoyl-[acp domain within a fatty acid synthase] + CO2 + CoA
Mass and charge balanced.
Compounds:
- a stearoyl-[acp domain within a fatty acid synthase] (MNXM1089833; metacycM:Stearoyl-TYPE-I-FAS-ACPs), C32H59N3O9PS*2, charge -1, SMILES [*]N[C@@H](COP(=O)([O-])OCC(C)(C)[C@@H](O)C(=O)NCCC(=O)NCCSC(=O)CCCCCCCCCCCCCCCCC)C([*])=O
- malonyl-CoA (MNXM1106093; chebi:57384), C24H33N7O19P3S, charge -5, SMILES CC(C)(COP(=O)([O-])OP(=O)([O-])OC[C@H]1O[C@@H](N2C=NC3=C2N=CN=C3N)[C@H](O)[C@@H]1OP(=O)([O-])[O-])[C@@H](O)C(=O)NCCC(=O)NCCSC(=O)CC(=O)[O-]
- H(+) (MNXM1; mnx:PROTON), H, charge 1, SMILES [H+]
- a 3-oxoicosanoyl-[acp domain within a fatty acid synthase] (MNXM1133881; metacycM:3-oxo-icosanoyl-TYPE-I-FAS-ACPs), C34H61N3O10PS*2, charge -1, SMILES [*]N[C@@H](COP(=O)([O-])OCC(C)(C)[C@@H](O)C(=O)NCCC(=O)NCCSC(=O)CC(=O)CCCCCCCCCCCCCCCCC)C([*])=O
- CO2 (MNXM13; chebi:16526), CO2, charge 0, SMILES O=C=O
- CoA (MNXM727276; chebi:57287), C21H32N7O16P3S, charge -4, SMILES CC(C)(COP(=O)([O-])OP(=O)([O-])OC[C@H]1O[C@@H](N2C=NC3=C2N=CN=C3N)[C@H](O)[C@@H]1OP(=O)([O-])[O-])[C@@H](O)C(=O)NCCC(=O)NCCS
EC numbers: 2.3.1.86 (fatty-acyl-CoA synthase system)

The same reaction in each source database:
- MetaCyc RXN-21719: a stearoyl-[acp domain within a fatty acid synthase] + malonyl-CoA + H+ => a 3-oxoicosanoyl-[acp domain within a fatty acid synthase] + CO2 + coenzyme A
